Ces1e (Carboxylesterase 1E, Q63108), Rattus norvegicus
======================================================

Lipid metabolism enzyme curated in SwissLipids (SLP:000001459). Curated reactions: 1.

1. all-trans-retinyl palmitate + H2O => hexadecanoate + H+ + all-trans-retinol (RHEA:13934)